# PF-05190457
Type: synthetic organic

Targets:
- ghrelin receptor [Ghsr] (antagonist, selective; pKi 8.1; mouse; PMID 26784385)
- ghrelin receptor [Ghsr] (antagonist, selective; pKi 8.5; rat; PMID 26784385)
- ghrelin receptor [GHSR] (antagonist, selective; pKi 8.9; human; PMID 26784385)